NDUFA4 (Homo sapiens): relations recorded in Recon X
The pairs below are inferred automatically from reactions and complexes. Any citations are for those, not for the pair itself.

NDUFA4 catalyses a step that follows the step catalysed by ABAT [PMID 2925663, 7721088, 8155713, 8269919, 8786138, 9417993 and 1 more]; ALDH1B1 [PMID 7180843, 10453733, 11047755, 19185523, 19185524]; ALDH2 [PMID 7180843, 10453733, 11047755, 19185523, 19185524]; ALDH3A2 [PMID 7180843, 10453733, 11047755, 19185523, 19185524]; ALDH7A1 [PMID 7180843, 10453733, 11047755, 19185523, 19185524]; ALDH9A1 [PMID 7180843, 10453733, 11047755, 19185523, 19185524]; CFAP410 [PMID 340460, 2115809, 2923620, 3338458, 7180843, 8401296 and 8 more]; COQ3 [PMID 1965190, 7180843, 7380842, 10777520, 11051212, 19185523 and 1 more]; ENTPD1 [PMID 3081514, 7180843, 19185523, 19185524]; ENTPD3 [PMID 3081514, 7180843, 19185523, 19185524]; ENTPD8 [PMID 3081514, 7180843, 19185523, 19185524]; LEFTY1 [PMID 3597357, 7180843, 9214289, 19185523, 19185524]; MARK1 [PMID 340460, 2115809, 2923620, 3338458, 7180843, 8401296 and 8 more]; PFKL [PMID 340460, 2115809, 2923620, 3338458, 7180843, 8401296 and 8 more]; PFKM [PMID 340460, 2115809, 2923620, 3338458, 7180843, 8401296 and 8 more]; PFKP [PMID 340460, 2115809, 2923620, 3338458, 7180843, 8401296 and 8 more]; PYCR1 [PMID 3597357, 7180843, 9214289, 19185523, 19185524]; PYCR2 [PMID 3597357, 7180843, 9214289, 19185523, 19185524]; PYCR3 [PMID 3597357, 7180843, 9214289, 19185523, 19185524]; VNN1 [PMID 7180843, 10453733, 11047755, 19185523, 19185524]; VNN2 [PMID 7180843, 10453733, 11047755, 19185523, 19185524]; VNN3P [PMID 7180843, 10453733, 11047755, 19185523, 19185524].
NDUFA4 catalyses a step that precedes the step catalysed by ABAT [PMID 2925663, 7721088, 8155713, 8269919, 8786138, 9417993 and 1 more]; ALDH1B1 [PMID 7180843, 10453733, 11047755, 19185523, 19185524]; ALDH2 [PMID 7180843, 10453733, 11047755, 19185523, 19185524]; ALDH3A2 [PMID 7180843, 10453733, 11047755, 19185523, 19185524]; ALDH7A1 [PMID 7180843, 10453733, 11047755, 19185523, 19185524]; ALDH9A1 [PMID 7180843, 10453733, 11047755, 19185523, 19185524]; CFAP410 [PMID 340460, 2115809, 2923620, 3338458, 7180843, 8401296 and 8 more]; ENTPD1 [PMID 3081514, 7180843, 19185523, 19185524]; ENTPD3 [PMID 3081514, 7180843, 19185523, 19185524]; ENTPD8 [PMID 3081514, 7180843, 19185523, 19185524]; LEFTY1 [PMID 3597357, 7180843, 9214289, 19185523, 19185524]; MARK1 [PMID 340460, 2115809, 2923620, 3338458, 7180843, 8401296 and 8 more]; PFKL [PMID 340460, 2115809, 2923620, 3338458, 7180843, 8401296 and 8 more]; PFKM [PMID 340460, 2115809, 2923620, 3338458, 7180843, 8401296 and 8 more]; PFKP [PMID 340460, 2115809, 2923620, 3338458, 7180843, 8401296 and 8 more]; PYCR1 [PMID 3597357, 7180843, 9214289, 19185523, 19185524]; PYCR2 [PMID 3597357, 7180843, 9214289, 19185523, 19185524]; PYCR3 [PMID 3597357, 7180843, 9214289, 19185523, 19185524]; VNN1 [PMID 7180843, 10453733, 11047755, 19185523, 19185524]; VNN2 [PMID 7180843, 10453733, 11047755, 19185523, 19185524]; VNN3P [PMID 7180843, 10453733, 11047755, 19185523, 19185524].
NDUFA4 controls consumption of 4-Aminobutanoate [PMID 2925663, 8155713, 8269919, 8786138, 9417993]; 4-ammoniobutanal [PMID 2925663, 8155713, 8269919, 8786138, 9417993]; coenzyme Q10 [PMID 7180843, 19185523, 19185524].
NDUFA4 controls production of 4-Aminobutanoate [PMID 2925663, 8155713, 8269919, 8786138, 9417993]; 4-ammoniobutanal [PMID 2925663, 8155713, 8269919, 8786138, 9417993]; ubiquinol-10 [PMID 7180843, 19185523, 19185524].
NDUFA4 is in a complex with NDUFA1 [PMID 12611891]; NDUFA10 [PMID 12611891]; NDUFA11 [PMID 12611891]; NDUFA12 [PMID 12611891]; NDUFA13 [PMID 12611891]; NDUFA2 [PMID 12611891]; NDUFA3 [PMID 12611891]; NDUFA5 [PMID 12611891]; NDUFA6 [PMID 12611891]; NDUFA7 [PMID 12611891]; NDUFA8 [PMID 12611891]; NDUFA9 [PMID 12611891]; NDUFAB1 [PMID 12611891, 15317750]; NDUFB1 [PMID 12611891, 15317750]; NDUFB10 [PMID 12611891, 15317750]; NDUFB2 [PMID 12611891, 15317750]; NDUFB3 [PMID 12611891, 15317750]; NDUFB4 [PMID 12611891, 15317750]; NDUFB5 [PMID 12611891, 15317750]; NDUFB6 [PMID 12611891, 15317750]; NDUFB7 [PMID 12611891, 15317750]; NDUFB8 [PMID 12611891, 15317750]; NDUFB9 [PMID 12611891, 15317750]; NDUFC1 [PMID 12611891]; NDUFC2 [PMID 12611891, 15317750].
NDUFA4 is in a complex with NDUFS1 [PMID 12611891]; NDUFS2 [PMID 12611891]; NDUFS3 [PMID 12611891]; NDUFS4 [PMID 12611891]; NDUFS5 [PMID 12611891]; NDUFS6 [PMID 12611891]; NDUFS7 [PMID 12611891]; NDUFS8 [PMID 12611891]; NDUFV1 [PMID 12611891]; NDUFV2 [PMID 12611891]; NDUFV3 [PMID 12611891]; TUSC3.